butylphen
Rattus norvegicus, Comparative Toxicogenomics Database, MeSH C006862

Butylphen binds to protein:
- Ar (PMID 14565775)

Butylphen results in increased activity of protein:
- Esr1 (PMID 18028983)

Interactions in context:
- UGT1A6 gene polymorphism affects the metabolism of butylphen (PMID 9429234)
- UGT1A6 protein results in increased metabolism of butylphen (PMID 9429234)
- UGT2B1 protein results in increased glucuronidation of butylphen (PMID 8302279)
